Current model of the BR signaling pathway in Arabidopsis thaliana
Manipulating brassinosteroid signaling pathway to genetically improve horticultural plants. Xiaopeng Li, et al. aBIOTECH. 2025 Jun;6(2). PMC12238443, F2

A current model of the BR signaling pathway in Arabidopsis thaliana. In the absence of BRs, BRI1 interacts with BKI1 and BIRs, and BAK1 associates with BIRs, inhibiting the formation of the BRI1-BAK1 complex. 14–3-3 proteins promote the export of phosphorylated BES1/BZR1 from the nucleus to cytoplasm. BSS1 helps to retain BES1/BZR1 in the cytosol. When BRs are exported from the cytoplasm to the extracellular matrix via ABCB1/19, they are perceived by the BRI1-BAK1 receptor–coreceptor complex, promoting the dissociation of BKI1 from BRI1. BRI1 phosphorylates and activates receptor-like cytoplasmic kinases, such as BSKs and CDGs. The activated BSKs/CDGs phosphorylate and activate BSU1, which in turn dephosphorylates and inactivates BIN2. Phosphorylated and non-phosphorylated BES1/BZR1 can be transported to the nucleus with the help of RACK1. In the nucleus, the phosphorylated BES1/BZR1 can be dephosphorylated and activated by PP2A. Finally, non-phosphorylated BES1/BZR1 initiates the transcriptional regulation of downstream BR-responsive genes. TWD1, PP2A, PUB12/13, and UBP12/13 can fine-tune the function of the receptor-coreceptor complex. KIB1 can promote the degradation of BIN2, and UBP12/13 can inhibit the degradation of the BES1/BZR1 protein family

Candidate Homo sapiens genes, from OCR of the figure and alias matching: BAK1, BIN2, ABCB1, RACK1
